MIR193A (microRNA 193a)
Signalling relations curated in SPIKE. Organism: Homo sapiens.

- Upstream: TP63 inhibits (-) MIR193A by transcription regulation [Ory 2011, PMID 21293058]
- Downstream: MIR193A inhibits (-) E2F6 [Kozaki 2008, PMID 18381414]